Automatic matches of the figure's words to Homo sapiens gene names (unchecked): ABCG1

Caption: Biosynthetic scheme illustrating the mevalonate (MVA) and methylerythritol phosphate (MEP) pathways in Marchantia polymorpha. Enzymes shown in bold and underlined were localized using translational reporters, confirming their subcellular localization. Enzymes shown in underlined text only were analyzed with promoter expression constructs, indicating activity in oil body cells. Details of enzymatic steps and annotations can be found in Table 1 and Table S1. Abbreviations: Ac-CoA, acetyl coenzyme A; G3P, glyceraldehyde-3-phosphate; CPT, cis-prenyl transferase; MTPSL2, microbial terpene synthase-like 2, functionally characterized in yeast as a limonene synthase (Kumar et al.)
Paper: Spatial distribution of isoprenoid enzymes and MpABCG1 transporter influences sesquiterpene accumulation in Marchantia polymorpha oil bodies. Edith C. F. Forestier, et al. Commun Biol. 2026;9(NA). PMC13068942, F6
Pathway figure: Proposed overview of the isoprenoid precursor pathways in Marchantia polymorpha oil body cells based on previous works and findings from this study
